Organism: Saccharomyces cerevisiae S288C
General function: single-species surface biofilm formation
Specific function: Cell wall protein that participates in adhesive cell-cell interactions during yeast flocculation, a reversible, asexual and Ca(2+)-dependent process in which cells adhere to form aggregates (flocs) consisting of thousands of cells. Also involved in cell-substrate adhesion, haploid invasive growth, diploid pseudohyphae formation and biofilm (flor) development. The precise mechanism by which this protein mediates adhesion is unclear but may involve homotypic binding. Adhesive activity is inhibited by mannose, but not by glucose, maltose, sucrose or galactose.

## Pathways
Stress-activated signalling pathways: starvation test 1 (PW003483)

## Gene Ontology
Function: single-species surface biofilm formation; cellular bud neck; invasive growth in response to glucose limitation; pseudohyphal growth; anchored component of membrane; cell wall; extracellular region; plasma membrane; cell adhesion involved in single-species biofilm formation; coflocculation; filamentous growth; flocculation; single organismal cell-cell adhesion; single-species biofilm formation on inanimate substrate

Protein: Flocculation protein FLO11 (FLO11, YIR019C, UniProt P08640); also called Flo11p, Flocculin-11, Mucin-like protein 1